lrpA regulon
Bacillus subtilis 168, CoryneRegNet 7

Regulator gene: BSU_05050, transcriptional regulator (Lrp/AsnC family)

Targets (1):
- glyA (BSU_36900), serine hydroxymethyltransferase: experimental (DBTBS), PMID 11902725
